MNXR99086: Fatty-acyl-ACP hydrolase

Reaction: decanoate (MNXM1043) + acyl carrier protein = Decanoyl-ACP (n-C10:0ACP) (MNXM90236) + H2O (WATER)
Not balanced or not checked.
Compounds:
- decanoate (MNXM1043; chebi:27689), C10H19O2, charge -1, SMILES CCCCCCCCCC(=O)[O-]
- acyl carrier protein (named as in the source reaction)
- Decanoyl-ACP (n-C10:0ACP) (MNXM90236; biggM:dcaACP)
- H2O (WATER; mnx:WATER), H2O, charge 0, SMILES [H]O[H]
EC numbers: 3.1.2.21 (dodecanoyl-[acyl-carrier-protein] hydrolase)

The same reaction in each source database:
- BiGG FA100ACPHi (Fatty-acyl-ACP hydrolase): Acyl carrier protein + Decanoate (n-C10:0) + H+ = Decanoyl-ACP (n-C10:0ACP) + H2O H2O
- BiGG FA100ACPHi_1 (Fatty-acyl-ACP hydrolase (n-C10:0)): Acyl carrier protein + Decanoate (n-C10:0) + H+ = Decanoyl-ACP (n-C10:0ACP) + H2O H2O
